enabled by HUB1 Scer
GO-CAM causal activity model. Organism: Saccharomyces cerevisiae S288C.

Other statements:
- HUB1 (located in cellular_component) [no data found: GO_REF:0000015]

Gene products: HUB1